Organism: Arabidopsis thaliana
Source: GreenCells
Tissue: root

Published markers (13):
- AT1G68810 (basic helix-loop-helix (bHLH) DNA-binding superfamily protein): bHLH30; https://doi.org/10.1104/pp.18.01482
- AT3G10080 (RmlC-like cupins superfamily protein): -; https://doi.org/10.1016/j.molp.2021.01.001
- AT5G02640 (uncharacterized protein): -; https://doi.org/10.1016/j.molp.2021.01.001
- HB-8 (homeobox-leucine zipper protein ATHB-8): ATHB-8; https://doi.org/10.1016/j.molp.2021.01.001
- HIPP20 (Heavy metal transport/detoxification superfamily protein): HIPP20; https://doi.org/10.1016/j.devcel.2022.01.008
- IRX6 (COBRA-like extracellular glycosyl-phosphatidyl inositol-anchored protein family): COBL4; https://doi.org/10.1016/j.molp.2021.01.001
- MYB46 (myb domain protein 46): MYB46; https://doi.org/10.1016/j.molp.2021.01.001
- MYB83 (myb domain protein 83): MYB83; https://doi.org/10.1016/j.molp.2021.01.001
- NAC076 (NAC domain containing protein 76): NAC076; https://doi.org/10.1016/j.molp.2021.01.001
- SHY2 (AUX/IAA transcriptional regulator family protein): SHY2; https://doi.org/10.1016/j.devcel.2022.01.008
- VND7 (vascular related NAC-domain protein 7): VND7; https://doi.org/10.1016/j.molp.2021.01.001
- XCP1 (xylem cysteine peptidase 1): XCP1; https://doi.org/10.1016/j.molp.2021.01.001
- XCP2 (xylem cysteine peptidase 2): XCP2; https://doi.org/10.1016/j.molp.2021.01.001

Cell type: Xylem, root
